# NFKB1 (nuclear factor kappa B subunit 1) (part 1 of 2)

Organism: Homo sapiens
Source: OmniPath curated transcription factor targets

Targets, with the resources that list them (717):
- A2M: CollecTRI, DoRothEA, RegNetwork, TRED, TRRUST; PMID 11466367
- A2ML1: ENCODE-distal
- ABCA1: CollecTRI, DoRothEA, TRRUST; PMID 17135302
- ABCB1: CollecTRI, DoRothEA, RegNetwork, TFactS, TRED, TRRUST; PMID 12527911, 18234965, 19763573
- ABCC11: KEGG
- ABCG2: CollecTRI, DoRothEA, ExTRI, TRRUST; PMID 10342828, 23838170
- ACACA: KEGG
- ACTB: ARACNe-GTEx, DoRothEA, ENCODE-proximal, ReMap
- ACTR3: ENCODE-proximal
- ADA2: ENCODE-distal
- ADORA1: CollecTRI, DoRothEA, RegNetwork, TRED, TRRUST; PMID 9547356
- ADORA2A: CollecTRI, DoRothEA, HOCOMOCO, TRRUST; PMID 17082635
- ADORA3: CollecTRI, DoRothEA, TRRUST; PMID 17216675
- ADTRP: ENCODE-distal
- AFAP1L2: ENCODE-distal
- AFTPH: ENCODE-distal
- AGER: CollecTRI, DoRothEA, KEGG, TRRUST; PMID 18622638, 19616578
- AGR2: CollecTRI, ENCODE-distal, ExTRI; PMID 20048076
- AGR3: ENCODE-distal
- AGT: CollecTRI, DoRothEA, DoRothEA-A, ExTRI, HTRI, HTRIdb, NTNU.Curated, TRRUST; PMID 10628750, 8613256
- AIM2: ENCODE-proximal
- AKT1: CollecTRI, DoRothEA, RegNetwork, TRED, TRRUST; PMID 18031796
- AKT2: CollecTRI, DoRothEA, TRRUST; PMID 20514445
- ALOX15B: ENCODE-distal
- ALOX5: CollecTRI, DoRothEA, TRRUST; PMID 15517885
- ALOX5AP: CollecTRI, DoRothEA, DoRothEA-A, ENCODE-distal, HTRI, HTRIdb, TRRUST; PMID 15625306, 20194722
- ALS2CL: ENCODE-distal
- AMH: CollecTRI, DoRothEA, KEGG, TRRUST; PMID 15383177
- AMPD3: DoRothEA, ENCODE-proximal, ReMap
- ANKRD30BL: ENCODE-proximal
- ANKRD33B: DoRothEA, ENCODE-proximal, JASPAR, ReMap
- ANP32E (acidic nuclear phosphoprotein 32 family member E): ENCODE-proximal
- ANXA3: ENCODE-distal
- APBB1IP (amyloid beta precursor protein binding family B member 1 interacting protein): ENCODE-distal
- APLP2: ENCODE-distal
- APOBEC3H: ENCODE-distal
- APP: ENCODE-distal
- AR: CollecTRI, DoRothEA, ExTRI, GEREDB, RegNetwork, TRED, TRRUST; PMID 12165860, 14576180, 15517885, 16619263, 20159994
- ARHGAP27: ENCODE-distal
- ARHGAP32: ENCODE-distal
- ARL14EP: ENCODE-proximal
- ARL6IP5: ENCODE-proximal
- ARPC1A: ENCODE-distal
- ASCL1: ENCODE-distal
- ATF3: CollecTRI, DoRothEA, ReMap, RegNetwork, TRED, TRRUST; PMID 24100018
- ATF7IP: KEGG
- AURKB: ENCODE-distal
- AZI2: KEGG
- B2M: CollecTRI, DoRothEA, ENCODE-proximal, GEREDB, RegNetwork, TFactS, TRED, TRRUST; PMID 12480693, 2196446
- B3GNT5: ENCODE-distal
- BACC1: ENCODE-proximal
- BACE1 (beta-secretase 1): CollecTRI, DoRothEA, ExTRI, TRRUST; PMID 17385716
- BAX: CollecTRI, DoRothEA, ExTRI, TRRUST; PMID 15613549, 18158998, 20056115
- BCAS1: ENCODE-distal
- BCAS4: ENCODE-distal
- BCL2: CollecTRI, DoRothEA, ExTRI, KEGG, NTNU.Curated, ReMap, RegNetwork, TFactS, TRED, TRRUST; PMID 11567031, 12032828, 12835724, 14739605, 14978135, 15120608, 15934930, 16022909 and 16 more
- BCL2A1: CollecTRI, DoRothEA, DoRothEA-A, ENCODE-distal, ENCODE-proximal, HTRI, HTRIdb, KEGG, TRRUST; PMID 10733571, 11880364, 12665576, 15592513, 17000776, 19343319
- BCL2L1: CollecTRI, DoRothEA, ExTRI, KEGG, RegNetwork, TRED, TRRUST; PMID 10585435, 10733571, 10925251, 11756417, 11992002, 12176906, 12226754, 14739605 and 12 more
- BCL2L11: CollecTRI, DoRothEA, TRRUST; PMID 18223231
- BCL3: CollecTRI, DoRothEA, ExTRI, ReMap, TRRUST; PMID 11387332, 18375954
- BDKRB1: CollecTRI, DoRothEA, TRRUST; PMID 15705059
- BGN: CollecTRI, DoRothEA, TRRUST; PMID 15536164
- BHMT: CollecTRI, DoRothEA, ExTRI, TRRUST; PMID 16953798
- BIRC2: CollecTRI, DoRothEA, KEGG, RegNetwork, SIGNOR, TRED, TRRUST; PMID 12010810, 12687011, 15050749, 15756023, 16453001, 17673602, 18566231, 20103608 and 1 more
- BIRC3 (baculoviral IAP repeat containing 3): ARACNe-GTEx, CollecTRI, DoRothEA, ENCODE-proximal, KEGG, RegNetwork, SIGNOR, TRED, TRRUST; PMID 10733571, 10823821, 11297551, 11880364, 12010810, 15050749, 15231833, 15723831 and 5 more
- BIRC5: CollecTRI, DoRothEA, ExTRI, KEGG, TRRUST; PMID 14739605, 17553314, 20126979, 23838170
- BLK (BLK proto-oncogene, Src family tyrosine kinase): CollecTRI, ENCODE-proximal, ExTRI, TFactS; PMID 9660839
- BMF: ENCODE-proximal
- BMP2: CollecTRI, DoRothEA, ExTRI, TRRUST; PMID 12759356, 16835229, 19140318
- BMP4: CollecTRI, SIGNOR; PMID 17350185
- BRCA2: CollecTRI, DoRothEA, DoRothEA-A, HTRI, HTRIdb, RegNetwork, TRED, TRRUST; PMID 10961992
- BRD2: ENCODE-proximal
- BST1: CollecTRI, DoRothEA, RegNetwork, TRED, TRRUST; PMID 9030974
- BTBD19: ENCODE-proximal
- BTG2: CollecTRI, DoRothEA, TRRUST; PMID 17363596
- BTLA: ENCODE-distal
- C12orf57: ENCODE-proximal
- C16orf54: ENCODE-distal
- C1orf116: ENCODE-distal
- CA12: ENCODE-distal
- CA2: ENCODE-distal
- CACNG4 (calcium voltage-gated channel auxiliary subunit gamma 4): ENCODE-distal
- CALCR (calcitonin receptor): ENCODE-distal
- CALML3: ENCODE-distal
- CALML5: ENCODE-distal
- CAPG (capping actin protein, gelsolin like): ENCODE-distal
- CAPS: ENCODE-distal
- CARD8: CollecTRI, DoRothEA, TRRUST; PMID 17878386
- CARM1 (coactivator associated arginine methyltransferase 1): ARACNe-GTEx, CollecTRI, DoRothEA, TRRUST; PMID 20462455
- CASP14: ENCODE-distal
- CASP3: CollecTRI, DoRothEA, TRRUST; PMID 20056115
- CASP9: CollecTRI, DoRothEA, TRRUST; PMID 20056115
- CBFA2T3: ENCODE-proximal
- CCK: CollecTRI, DoRothEA, TFactS, TRRUST; PMID 11022044
- CCL11: CollecTRI, CytReg, DoRothEA, DoRothEA-A, HTRI, HTRIdb, KEGG, RegNetwork, TRED, TRRUST; PMID 10586089, 11076795, 14660485, 15972682, 16604092
- CCL13 (C-C motif chemokine ligand 13): CollecTRI, DoRothEA, TRRUST; PMID 10049733
- CCL19: CollecTRI, CytReg, DoRothEA, TRRUST; PMID 12820969, 17182562, 20953353
- CCL2: CollecTRI, CytReg, DoRothEA, DoRothEA-A, ExTRI, HTRI, HTRIdb, KEGG, NFIRegulomeDB, NTNU.Curated, PAZAR, ReMap, RegNetwork, TRED, TRRUST; PMID 10469356, 10530453, 10614622, 10636866, 10644332, 10744656, 10987310, 11006087 and 23 more
- CCL20: ARACNe-GTEx, CollecTRI, CytReg, DoRothEA, ExTRI, KEGG, TRRUST; PMID 11581170, 11749970, 18089854, 19303953, 19324905, 19939449, 22240809, 25918170
- CCL22: CollecTRI, CytReg, DoRothEA, KEGG, TRRUST; PMID 12820969, 17018379
- CCL3: CollecTRI, CytReg, DoRothEA, ENCODE-proximal, KEGG, RegNetwork, TRED, TRRUST; PMID 11342414, 11716760, 16982926, 17707233
- CCL4: CollecTRI, DoRothEA, GEREDB, KEGG, RegNetwork, TRED, TRRUST; PMID 11342414, 18270204
- CCL4L2: KEGG
- CCL5: CollecTRI, CytReg, DoRothEA, JASPAR, KEGG, RegNetwork, TFactS, TRED, TRRUST; PMID 11259372, 11389171, 11413310, 11478739, 11700023, 12050170, 12122011, 12388374 and 9 more
- CCL7: KEGG
- CCNB1: CollecTRI, DoRothEA, TRRUST; PMID 11861406, 19610058
- CCND1: CollecTRI, DoRothEA, ExTRI, KEGG, NTNU.Curated, RegNetwork, TFactS, TRED, TRRUST; PMID 10409765, 10464245, 11861406, 12894581, 15756023, 15856023, 16453001, 17008396 and 12 more
- CCND2: CollecTRI, DoRothEA, ReMap, RegNetwork, TRED, TRRUST; PMID 21790895
- CCR10: ENCODE-distal
- CCR2: CollecTRI, DoRothEA, TRRUST; PMID 19156404
- CCR3: CollecTRI, DoRothEA, TRRUST; PMID 16604092
- CCR5 (C-C motif chemokine receptor 5): CollecTRI, DoRothEA, TRRUST; PMID 12745546, 19469019, 9840284
- CCR7: CollecTRI, DoRothEA, ENCODE-distal, ReMap, RegNetwork, TRED, TRRUST; PMID 11830455, 19164127, 22158872
- CD19: ENCODE-distal
- CD22: DoRothEA, ENCODE-distal, RegNetwork, TRED
- CD28: CollecTRI, DoRothEA, ExTRI, TRRUST; PMID 16365455, 7905283
- CD37: ENCODE-distal
- CD38: CollecTRI, DoRothEA, ExTRI, TRRUST; PMID 17322278, 18341691, 18384744, 18441094
- CD3G: CollecTRI, DoRothEA, GEREDB, TRRUST; PMID 16219537
- CD40: CollecTRI, DoRothEA, ENCODE-proximal, ExTRI, KEGG, RegNetwork, TRED, TRRUST; PMID 11027342, 11313274, 17031478, 17513725, 19164127, 9733827
- CD40LG (CD40 ligand): CollecTRI, DoRothEA, DoRothEA-A, HTRI, HTRIdb, RegNetwork, TRED, TRRUST; PMID 11160303, 11529914, 11751888, 21243522
- CD44: ARACNe-GTEx, DoRothEA, ENCODE-distal, KEGG, ReMap
- CD58: CollecTRI, DoRothEA, KEGG, ReMap, TRRUST; PMID 9733827
- CD69: CollecTRI, DoRothEA, ENCODE-proximal, RegNetwork, TRED, TRRUST; PMID 10480634
- CD70: ENCODE-distal, ENCODE-proximal
- CD74: CollecTRI, DoRothEA, DoRothEA-A, ENCODE-proximal, HTRI, HTRIdb, TRRUST; PMID 8164652
- CD79A: DoRothEA, ENCODE-distal, RegNetwork, TRED
- CD80: CollecTRI, DoRothEA, ENCODE-proximal, RegNetwork, SIGNOR, TRED, TRRUST; PMID 11359799, 12860928
- CD83: CollecTRI, DoRothEA, ENCODE-proximal, JASPAR, RegNetwork, TFactS, TRED, TRRUST; PMID 12182451, 19164127
- CD86: CollecTRI, DoRothEA, ENCODE-proximal, ReMap, RegNetwork, TRED, TRRUST; PMID 10586028, 15895390, 15949284, 18929846, 19164127
- CDH1: CollecTRI, DoRothEA, TRRUST; PMID 20683022
- CDK4: ARACNe-GTEx, CollecTRI, DoRothEA, ExTRI, KEGG, TRRUST; PMID 18425349, 24296733
- CDKL1: ENCODE-distal
- CDKN1A: CollecTRI, DoRothEA, TRRUST; PMID 18954936
- CEACAM1: CollecTRI, DoRothEA, TRRUST; PMID 11306560
- CEACAM21: ENCODE-distal
- CEACAM5: ENCODE-distal
- CEACAM6 (CEA cell adhesion molecule 6): ENCODE-distal
- CENPM: ENCODE-distal
- CERS1: KEGG
- CFI: CollecTRI, DoRothEA, TRRUST; PMID 10630630
- CFLAR: CollecTRI, DoRothEA, ENCODE-proximal, ExTRI, JASPAR, KEGG, ReMap, TRRUST; PMID 15723831, 15750764, 15986355, 18222423, 18987666, 19343319
- CFTR: CollecTRI, DoRothEA, ExTRI, RegNetwork, TRED, TRRUST; PMID 11114294
- CHD6: ENCODE-distal
- CIITA: DoRothEA, ENCODE-distal, ENCODE-proximal, ReMap
- CIMAP1B: ENCODE-proximal
- CLCA2: ENCODE-distal
- CLDN1: ENCODE-distal
- CLNK: DoRothEA, ENCODE-distal, ReMap
- CNFN: ENCODE-distal
- COL1A1: CollecTRI, DoRothEA, KEGG, RegNetwork, TFactS, TRED, TRRUST; PMID 11277268
- COL1A2: CollecTRI, DoRothEA, DoRothEA-A, ENCODE-distal, HTRI, HTRIdb, TRRUST; PMID 10201951
- COL2A1: CollecTRI, DoRothEA, TFactS, TRRUST; PMID 16409866, 19022820
- COL7A1: CollecTRI, DoRothEA, TRRUST; PMID 10086338
- CORO1A: ENCODE-distal
- CPAP: KEGG
- CPNE5 (copine 5): ENCODE-distal
- CR2 (complement C3d receptor 2): CollecTRI, DoRothEA, DoRothEA-A, ExTRI, HTRI, HTRIdb, TRRUST; PMID 12444129
- CREB1: ENCODE-proximal
- CREB3: CollecTRI, DoRothEA, TRRUST; PMID 17296613
- CRHR1: CollecTRI, DoRothEA, TRRUST; PMID 20233629
- CRMP1: CollecTRI, DoRothEA, DoRothEA-A, HTRI, HTRIdb, IntAct, TRRUST; PMID 18782567
- CRP: CollecTRI, DoRothEA, DoRothEA-A, ExTRI, HTRI, HTRIdb, TRRUST; PMID 11035101, 11160296, 12393563, 12667216, 16116232, 17513780, 17704137, 18684932
- CRTAM: ENCODE-distal
- CRYBG1: ENCODE-distal
- CRYZ (crystallin zeta): ENCODE-proximal
- CRYZL1: ENCODE-distal
- CSF1: CollecTRI, CytReg, DoRothEA, ExTRI, KEGG, RegNetwork, TFactS, TRED, TRRUST; PMID 10919279, 11949945, 18566389, 7583532
- CSF2 (colony stimulating factor 2): CollecTRI, CytReg, DoRothEA, DoRothEA-A, ENCODE-distal, ExTRI, KEGG, PAZAR, TFactS, TRRD, TRRUST; PMID 10608823, 11418664, 12760745, 14741709, 18285351, 8135780, 8934574, 9190901
- CSNK2A1: ARACNe-GTEx, CollecTRI, DoRothEA, RegNetwork, TFactS, TRED, TRRD, TRRUST; PMID 19027835
- CSTA (cystatin A): ENCODE-distal
- CTCF: ARACNe-GTEx, CollecTRI, DoRothEA, ExTRI, SIGNOR, TRRUST; PMID 21912613
- CTSB: CollecTRI, DoRothEA, RegNetwork, TRED, TRRUST; PMID 15102937, 18598236
- CXCL1: CollecTRI, CytReg, DoRothEA, ExTRI, KEGG, RegNetwork, TFactS, TRED, TRRD, TRRUST; PMID 10530453, 11112786, 15958549, 16040075, 7479086, 8530498
- CXCL10: CollecTRI, CytReg, DoRothEA, ExTRI, GEREDB, KEGG, RegNetwork, TRED, TRRUST; PMID 10756005, 16253303, 16818736, 16982926, 17274000, 19342664, 19479051, 19929594 and 5 more
- CXCL12: CollecTRI, DoRothEA, TRRUST; PMID 17530707
- CXCL2: CollecTRI, CytReg, DoRothEA, KEGG, RegNetwork, TFactS, TRED, TRRUST; PMID 15132979, 15722553, 17363596, 28266569
- CXCL5: CollecTRI, CytReg, DoRothEA, DoRothEA-A, HTRI, HTRIdb, RegNetwork, TRED, TRRUST; PMID 11559712
- CXCL6: KEGG
- CXCL8: CollecTRI, CytReg, DoRothEA, DoRothEA-A, ExTRI, HTRI, HTRIdb, KEGG, RegNetwork, TRED, TRRUST; PMID 10202011, 10477716, 10506755, 10530453, 10745031, 10928981, 10969814, 10975857 and 66 more
- CXCR2: CollecTRI, DoRothEA, TRRUST; PMID 18555777, 19156404
- CXCR4: CollecTRI, DoRothEA, ExTRI, TRRUST; PMID 12690099, 20068066, 20157762
- CYB561A3: ENCODE-distal
- CYLD: ARACNe-GTEx, DoRothEA, ENCODE-proximal, RegNetwork, TRED
- CYP19A1: CollecTRI, DoRothEA, ReMap, RegNetwork, TRED, TRRUST; PMID 15459115
- CYP1A1: CollecTRI, DoRothEA, TRRUST; PMID 19928584
- CYP1B1: DoRothEA, ENCODE-distal, ReMap
- CYP27B1: CollecTRI, DoRothEA, RegNetwork, TRED, TRRUST; PMID 19928584
- CYP2E1: CollecTRI, DoRothEA, TRRUST; PMID 19928584
- CYP3A7: CollecTRI, DoRothEA, TRRUST; PMID 19928584
- DDX17: ENCODE-distal
- DEFB4A: CollecTRI, DoRothEA, DoRothEA-A, ExTRI, GEREDB, HTRI, HTRIdb, KEGG, TRRUST; PMID 11207625, 12682256, 16417227, 18556347
- DEGS2: ENCODE-distal
- DENND1C: ENCODE-distal
- DENND4A: ENCODE-proximal
- DLK2: ENCODE-distal
- DMKN: ENCODE-distal
- DMRT2: ENCODE-distal
- DRD2: CollecTRI, DoRothEA, ExTRI, NTNU.Curated, TRRUST; PMID 17317773, 18354387
- DUOX1: ENCODE-distal
- DUOXA1: ENCODE-distal
- DUSP22: DoRothEA, ENCODE-proximal, ReMap
- E2F1: CollecTRI, DoRothEA, TRRUST; PMID 16725311
- EBI3: CollecTRI, CytReg, DoRothEA, ENCODE-distal, ENCODE-proximal, ExTRI, RegNetwork, TRED, TRRUST; PMID 15728491, 24214980, 9733827
- EDN1: CollecTRI, DoRothEA, KEGG, RegNetwork, TRED, TRRUST; PMID 21334436
- EEF1A1: ENCODE-proximal
- EGFR: CollecTRI, DoRothEA, DoRothEA-A, ExTRI, HTRI, HTRIdb, JASPAR, TRRUST; PMID 12469217, 14678988, 17881446, 18367518
- EGR1: CollecTRI, DoRothEA, TRRUST; PMID 21983014
- EGR2: ENCODE-distal
- EHF: ENCODE-distal
- ELF3: CollecTRI, DoRothEA, ExTRI, RegNetwork, TFactS, TRED, TRRUST; PMID 12746898
- EPCAM: CollecTRI, DoRothEA, TRRUST; PMID 11505407
- EPGN (epithelial mitogen): ENCODE-distal
- EPS15L1: ENCODE-distal
- ERAP1: ARACNe-GTEx, CollecTRI, DoRothEA, JASPAR, TRRUST; PMID 20103633
- ERAP2: CollecTRI, DoRothEA, TRRUST; PMID 20103633
- ERCC1: DoRothEA, ENCODE-distal, ReMap
- ETFB: ENCODE-distal
- F3: CollecTRI, DoRothEA, GEREDB, KEGG, NTNU.Curated, RegNetwork, TFactS, TRED, TRRUST; PMID 11057875, 11157486, 12746898, 15242552, 19167713, 20303465, 9867853
- F8: CollecTRI, DoRothEA, RegNetwork, TRED, TRRUST; PMID 10959692
- FABP6: ENCODE-distal
- FAF1: CollecTRI, DoRothEA, TRRUST; PMID 17046979
- FANCA: ENCODE-distal
- FANK1: ENCODE-proximal
- FAS (Fas cell surface death receptor): CollecTRI, DoRothEA, ExTRI, KEGG, NTNU.Curated, RegNetwork, TRED, TRRUST; PMID 10022897, 10871852, 11473033, 16317104, 16784892, 19628709, 7528667, 9733827
- FASLG: CollecTRI, DoRothEA, IntAct, TRRUST; PMID 10671224, 12655294, 14563113, 15160330, 16770006
- FBP1: CollecTRI, DoRothEA, RegNetwork, TFactS, TRED, TRRUST; PMID 11023824
- FCER2: ENCODE-distal, ENCODE-proximal
- FCGRT: CollecTRI, DoRothEA, DoRothEA-A, HTRI, HTRIdb, IntAct; PMID 17709515, 8289810
- FCHSD2 (FCH and double SH3 domains 2): ENCODE-proximal
- FERMT1: ENCODE-distal
- FGD2: ENCODE-distal
- FGF7: ARACNe-GTEx, CollecTRI, DoRothEA, TRRUST; PMID 9869450
- FGF8: CollecTRI, DoRothEA, TRRUST; PMID 16683270
- FGFBP1: ENCODE-distal
- FLT4: CollecTRI, DoRothEA, ExTRI, TRRUST; PMID 19901262
- FN1: CollecTRI, DoRothEA, ExTRI, RegNetwork, TFactS, TRED, TRRUST; PMID 10649441, 10867646, 22223884
- FOXO3: CollecTRI, DoRothEA, TRRUST; PMID 19299143
- FOXP3: CollecTRI, DoRothEA, IntAct, TRRUST; PMID 20462637, 26365427
- FREM2: ENCODE-distal
- FRMD6: ENCODE-distal
- FUT3: ENCODE-distal
- FUT8: ENCODE-distal
- FXYD3: ENCODE-distal
- GADD45B: CollecTRI, ENCODE-proximal, ExTRI; PMID 12162804
- GADD45G: CollecTRI, DoRothEA, KEGG, TRRUST; PMID 23681230
- GATA3: CollecTRI, DoRothEA, ENCODE-distal, KEGG, ReMap, TRRUST; PMID 20660789
- GCLC: CollecTRI, DoRothEA, ENCODE-distal, TRRUST; PMID 11233143
- GCSAM: ENCODE-distal, ENCODE-proximal
- GDNF: CollecTRI, DoRothEA, RegNetwork, TRED, TRRUST; PMID 9729303
- GFAP: CollecTRI, DoRothEA, TRRUST; PMID 16516312, 20471977
- GFI1: DoRothEA, ENCODE-distal, ReMap
- GHRL: ENCODE-proximal
- GJB3: ENCODE-distal
- GJB4: ENCODE-distal
- GJB5: ENCODE-distal
- GKN2: CollecTRI, DoRothEA, TRRUST; PMID 17595528
- GNA15: ENCODE-distal
- GPBP1: ENCODE-proximal
- GPR132: DoRothEA, ENCODE-distal, ENCODE-proximal, ReMap
- GPR18 (G protein-coupled receptor 18): ENCODE-distal
- GPR183 (G protein-coupled receptor 183): ENCODE-distal
- GPR55: ENCODE-distal
- GPR65 (G protein-coupled receptor 65): ENCODE-distal
- GPR87 (G protein-coupled receptor 87): ENCODE-distal
- GRAP2: ENCODE-distal
- GREB1: ENCODE-distal
- GRHL3: ENCODE-distal
- GRIN1: CollecTRI, DoRothEA, TRRUST; PMID 15950782
- GSC: ENCODE-distal
- GSDMA: ENCODE-distal
- GSK3A: CollecTRI, DoRothEA, TRRUST; PMID 11579131
- GSK3B: CollecTRI, DoRothEA, TRRUST; PMID 11579131
- GSTP1: CollecTRI, DoRothEA, RegNetwork, TRED, TRRUST; PMID 15013838
- H2AC17: ENCODE-proximal
- H4C9: ENCODE-proximal
- HAS3: ENCODE-distal
- HAVCR2: ENCODE-distal
- HAX1: CollecTRI, DoRothEA, TRRUST; PMID 19679660
- HBEGF: CollecTRI, DoRothEA, TRRUST; PMID 22641673
- HCST: ENCODE-distal
- HDAC1: CollecTRI, DoRothEA, TRRUST; PMID 23027620
- HDAC7: CollecTRI, DoRothEA, ReMap, TRRUST; PMID 21243522
- HES1: CollecTRI, DoRothEA, TRRUST; PMID 17876798
- HIF1A: ARACNe-GTEx, CollecTRI, DoRothEA, ExTRI, KEGG, NTNU.Curated, TRRUST; PMID 17898080, 18498249
- HIVEP1: ARACNe-GTEx, DoRothEA, ENCODE-proximal, ReMap
- HLA-B: ENCODE-proximal
- HLA-DMA: ENCODE-distal
- HLA-DMB (major histocompatibility complex, class II, DM beta): ENCODE-distal
- HLA-DPA1: ENCODE-distal
- HLA-DPB1: ENCODE-distal
- HLA-DQA1: ENCODE-distal
- HLA-DQA2: ENCODE-distal
- HLA-DQB1 (major histocompatibility complex, class II, DQ beta 1): ENCODE-distal
- HLA-DRA: ENCODE-distal
- HLA-DRB1: ENCODE-distal
- HLA-F: CollecTRI, DoRothEA, RegNetwork, TRED, TRRUST; PMID 11137213, 9725221
- HMGXB4: ENCODE-proximal
- HMOX1: ARACNe-GTEx, CollecTRI, DoRothEA, ExTRI, RegNetwork, TFactS, TRED, TRRUST; PMID 19752329, 8016102
- HMSD (histocompatibility minor serpin domain containing): ENCODE-distal
- HNF1B: ENCODE-proximal
- HNRNPH3: ENCODE-proximal
- HOXA9: CollecTRI, DoRothEA, TRRUST; PMID 18068911
- HPSE: CollecTRI, DoRothEA, ExTRI, TRRUST; PMID 14558943, 17715045, 22001963
- HSD11B2: CollecTRI, DoRothEA, ExTRI, NTNU.Curated, RegNetwork, TRED, TRRUST; PMID 15659537, 20427719
- HSH2D: ENCODE-distal
- HSP90B1: ENCODE-proximal
- HVCN1: ENCODE-distal
- HYAL1: CollecTRI, DoRothEA, TRRUST; PMID 18718911
- ICAM1: ARACNe-GTEx, CollecTRI, DoRothEA, DoRothEA-A, ENCODE-proximal, ExTRI, HTRI, HTRIdb, KEGG, RegNetwork, TFactS, TRED, TRRUST; PMID 10092659, 10553096, 10738944, 10837365, 10926553, 10946302, 11198351, 11401521 and 27 more
- ICAM3: ENCODE-distal
- ICOS: ENCODE-distal
- IER3: CollecTRI, DoRothEA, DoRothEA-A, ExTRI, HTRI, HTRIdb, RegNetwork, SIGNOR, TRED, TRRUST; PMID 12360408, 9703517
- IFIH1 (interferon induced with helicase C domain 1): ENCODE-proximal
- IFIT1: ENCODE-distal
- IFIT3: ENCODE-proximal
- IFNA13: CollecTRI, DoRothEA, ExTRI, KEGG, TRRUST; PMID 15331713, 7957928, 8035474
- IFNB1: CollecTRI, CytReg, DoRothEA, ExTRI, KEGG, RegNetwork, TRED, TRRUST; PMID 10074115, 10848607, 12005436, 12077266, 15699120, 15955070, 16125763, 17079305 and 10 more
- IFNE: KEGG
- IFNG (interferon gamma): CollecTRI, CytReg, DoRothEA, DoRothEA-A, ExTRI, HTRI, HTRIdb, KEGG, NTNU.Curated, RegNetwork, TRED, TRRUST; PMID 10227974, 12757742, 12759422, 14662860, 16481345, 17407192, 17556653, 18690006 and 5 more
- IFNK: KEGG
- IGF2BP2: CollecTRI, DoRothEA, TRRUST; PMID 17426251
- IGFL1: ENCODE-distal
- IGFL3: ENCODE-distal
- IGFLR1: ENCODE-distal
- IKZF2: ENCODE-distal
- IKZF3: ENCODE-distal, ENCODE-proximal
- IL10: CollecTRI, CytReg, DoRothEA, ExTRI, GEREDB, KEGG, RegNetwork, TRED, TRRUST; PMID 15465827, 16835236, 19124729, 19766270, 9310124
- IL12A: CollecTRI, CytReg, DoRothEA, KEGG, TRRUST; PMID 11602633, 14568984, 15871905, 17579043, 17982049, 18690006, 19164128
- IL12B: CollecTRI, CytReg, DoRothEA, DoRothEA-A, KEGG, PAZAR, RegNetwork, TRED, TRRUST; PMID 10657616, 10940886, 11058167, 11792125, 12077291, 14688340, 14976188, 15270850 and 12 more
- IL12RB1: ENCODE-distal, KEGG
- IL13: KEGG
- IL16: ENCODE-proximal
- IL17A: CollecTRI, CytReg, DoRothEA, TRRUST; PMID 17161467, 21243522
- IL17C: CollecTRI, CytReg, DoRothEA, DoRothEA-A, ExTRI, HTRI, HTRIdb, TRRUST; PMID 21628458
- IL18: CollecTRI, CytReg, DoRothEA, KEGG, TRRUST; PMID 10227974, 15963597, 17399992
- IL1A: CollecTRI, DoRothEA, ExTRI, KEGG, RegNetwork, TRED, TRRUST; PMID 17513725, 17612514
- IL1B: CollecTRI, CytReg, DoRothEA, ExTRI, KEGG, RegNetwork, TFactS, TRED, TRRUST; PMID 10080875, 10963848, 11035101, 11058167, 12686724, 14960579, 15543947, 15972680 and 12 more
- IL1R2: DoRothEA, ENCODE-distal, ReMap
- IL1RN: CollecTRI, CytReg, DoRothEA, ENCODE-distal, ExTRI, RegNetwork, TRED, TRRUST; PMID 12423202, 20032313
